Sbf2 (MGI:MGI:1921831)
Organism: Mus musculus
Type: Gene Ontology causal activity model

Annotated activities:
- Sbf2 has identical protein binding; input Sbf2 [physical interaction: PMID 16399794]
- Sbf2 has phosphatase binding; input Mtmr2 [physical interaction: PMID 16399794]
- Sbf2 has phosphatase regulator activity [direct assay: PMID 16399794]
- Sbf2 has phosphatidylinositol binding [direct assay: PMID 16399794]
- Sbf2 has protein binding; input Mtmr2 [physical interaction: PMID 16399794]
Other statements:
- Sbf2 (located in vacuolar membrane) [direct assay: PMID 16399794]